A compound

[Properties]
* Formula: C38H40O18
* Exact mass: 784.2215
* Mol weight: 784.71

[Classification]
* Lipids > PK  Polyketides > PK12 Flavonoids > PK1211 Flavones and Flavonols

Name of this compound: 6''-Feruloylspinosin
KEGG compound C17836

[Cross-references]
* PubChem: 163311842
* LIPIDMAPS: LMPK12110993
* KNApSAcK: C00006335
